Possible Homo sapiens genes, matched automatically to the figure's text: DGAT1, ACSL1, FANCE, TBCE

Caption: Schematic representation of cuticular wax biosynthesis and export. Cuticle biosynthesis pathway, which are composed of three stages: In the first stage, C16 and C18 fatty acids are generated by de novo synthesis. The second stage involves the elongation of C16 and C18 fatty acids into VLCFAs composed of C20 to C36. In the third stage, VLCFAs are modified into the major wax products according to two distinct biosynthetic pathways: the alcohol-forming pathway and the alkane-forming pathway. Wax products are mobilized from endoplasmic reticulum (ER) through the plasma membrane (PM) to the outside of the cell wall (CW) by ABC transporters and lipid transfer proteins (LTPs). Genes in red displayed significant variation of expression. Genes in blue were only detected in CK samples, and gene in black was not detected in both samples
Paper: De novo transcriptome sequencing and comprehensive analysis of the drought-responsive genes in the desert plant Cynanchum komarovii. Xiaowen Ma, et al. BMC Genomics. 2015;16:753. PMC4594960, Fig. 10
Pathway figure: Schematic representation of cuticular wax biosynthesis and export
